Pathway: urate degradation
Organism: Mycolicibacterium vanbaalenii (strain DSM 7251 / JCM 13017 / BCRC 16820 / KCTC 9966 / NRRL B-24157 / PYR-1) (Mycobacterium vanbaalenii)

Class: Purine metabolism

Member: FAD-dependent urate hydroxylase, gene hpxO (Mvan_5278), UniProt A1TFU9, EC 1.14.13.113
  urate + NADH + O2 + H(+) = 5-hydroxyisourate + NAD(+) + H2O [RHEA:27329] PMID:23760935
  Cofactors: FAD
  Function: Catalyzes the hydroxylation of urate to 5-hydroxyisourate (HIU). Is likely to be involved in the urate degradation pathway to allantoin. Prefers NADH over NADPH as the electron donor.
  Evidence for the pathway: curator inference (PMID:23760935)
